Organism: Clostridium botulinum (strain Langeland / NCTC 10281 / Type F)

Member: N-acetylmuramic acid 6-phosphate etherase, gene murQ (CLI_1443), UniProt A7GD48, EC 4.2.1.126
  N-acetyl-D-muramate 6-phosphate + H2O = N-acetyl-D-glucosamine 6-phosphate + (R)-lactate [RHEA:26410]
  Evidence for the pathway: by sequence model

Pathway: N-acetylmuramate degradation (amino-sugar metabolism) in Clostridium botulinum (strain Langeland / NCTC 10281 / Type F).
